3-chloro-5-methyl-muconolactone (cpd22759) in ModelSEED biochemistry

formula C7H6ClO4, charge -1, mass 189.0; SMILES CC1=CC(Cl)(CC(=O)[O-])OC1=O; InChIKey WCAGDVBWQCDCAR-UHFFFAOYSA-M

Synonyms: 2-(2-chloro-4-methyl-5-oxofuran-2-yl)acetate

MetaCyc CPD-10652

Formed in:
- H+ + 4-chloro-2-methyl-cis,cis-muconate => 3-chloro-5-methyl-muconolactone (rxn25924)
Consumed in:
- 3-chloro-5-methyl-muconolactone <=> H+ + Cl- + 2-methyl-trans-dienelactone (rxn41868)
- 3-chloro-5-methyl-muconolactone <=> H+ + Cl- + 2-methyl-cis-dienelactone (rxn45234)